Niacin
Macaca mulatta, Comparative Toxicogenomics Database, MeSH D009525

Interactions in context:
- 3-Hydroxybutyric Acid inhibits the reaction [[Niacin results in decreased abundance of Fatty Acids, Nonesterified] which results in increased secretion of GH1 protein] (PMID 1890151)
- [Niacin results in decreased abundance of Fatty Acids, Nonesterified] which results in increased secretion of GH1 protein (PMID 1890151)
- Oleic Acid inhibits the reaction [[Niacin results in decreased abundance of Fatty Acids, Nonesterified] which results in increased secretion of GH1 protein] (PMID 1890151)
